RHEA:44500: 1-heptadecanoyl-2-(5Z,8Z,11Z,14Z-eicosatetraenoyl)-sn-glycero-3-phosphoserine + H2O = 1-heptadecanoyl-sn-glycero-3-phosphoserine + (5Z,8Z,11Z,14Z)-eicosatetraenoate + H(+)

Left side:
- 1-heptadecanoyl-2-(5Z,8Z,11Z,14Z-eicosatetraenoyl)-sn-glycero-3-phosphoserine [1-heptadecanoyl-2-arachidonoyl-sn-glycero-3-phosphoserine(1−)]: CHEBI:84461; formula C43H75NO10P, charge -1; SMILES CCCCC/C=C\C/C=C\C/C=C\C/C=C\CCCC(=O)O[C@H](COC(=O)CCCCCCCCCCCCCCCC)COP(=O)([O-])OC[C@H]([NH3+])C(=O)[O-]
- H2O [water]: CHEBI:15377; formula H2O, charge 0; SMILES O
Right side:
- 1-heptadecanoyl-sn-glycero-3-phosphoserine [1-heptadecanoyl-sn-glycero-3-phosphoserine(1−)]: CHEBI:84462; formula C23H45NO9P, charge -1; SMILES CCCCCCCCCCCCCCCCC(=O)OC[C@@H](O)COP(=O)([O-])OC[C@H]([NH3+])C(=O)[O-]
- (5Z,8Z,11Z,14Z)-eicosatetraenoate [arachidonate]: CHEBI:32395; formula C20H31O2, charge -1; SMILES CCCCC/C=C\C/C=C\C/C=C\C/C=C\CCCC(=O)[O-]
- H(+) [hydron]: CHEBI:15378; formula H, charge 1; SMILES [H+]
Reaction SMILES (left to right): CCCCC/C=C\C/C=C\C/C=C\C/C=C\CCCC(=O)O[C@H](COC(=O)CCCCCCCCCCCCCCCC)COP(=O)([O-])OC[C@H]([NH3+])C(=O)[O-].[H]O[H]>>CCCCCCCCCCCCCCCCC(=O)OC[C@@H](O)COP(=O)([O-])OC[C@H]([NH3+])C(=O)[O-].CCCCC/C=C\C/C=C\C/C=C\C/C=C\CCCC(=O)[O-].[H+]
Status: approved, chemically balanced.

Enzymes curated in Swiss-Prot (6 proteins, 6 organisms):
- Mus musculus (Mouse): Abhd16a, Phosphatidylserine lipase ABHD16A (Q9Z1Q2; physiological direction left-to-right; experimental; PMID:25580854)
- Bos taurus (Bovine): ABHD16A, Phosphatidylserine lipase ABHD16A (Q1JPD2; by similarity)
- Homo sapiens (Human): ABHD16A, Phosphatidylserine lipase ABHD16A (O95870; by similarity)
- Macaca fascicularis (Crab-eating macaque) (Cynomolgus monkey): ABHD16A, Phosphatidylserine lipase ABHD16A (Q4R8P0; by similarity)
- Pongo abelii (Sumatran orangutan) (Pongo pygmaeus abelii): ABHD16A, Phosphatidylserine lipase ABHD16A (Q5R6S0; by similarity)
- Rattus norvegicus (Rat): Abhd16a, Phosphatidylserine lipase ABHD16A (Q6MG55; by similarity)

Literature: PMID:25580854
